RHEA:18769: 2,3-diketo-5-methylthiopentyl-1-phosphate enolase

Enzyme classification: EC 5.3.2.5, 2,3-diketo-5-methylthiopentyl-1-phosphate enolase
Equation: 5-methylsulfanyl-2,3-dioxopentyl phosphate = 2-hydroxy-5-methylsulfanyl-3-oxopent-1-enyl phosphate
Left side:
- 5-methylsulfanyl-2,3-dioxopentyl phosphate [5-(methylsulfanyl)-2,3-dioxopentyl phosphate(2−)]: CHEBI:58828; formula C6H9O6PS, charge -2; SMILES CSCCC(=O)C(=O)COP(=O)([O-])[O-]
Right side:
- 2-hydroxy-5-methylsulfanyl-3-oxopent-1-enyl phosphate [2-hydroxy-5-(methylsulfanyl)-3-oxopent-1-enyl phosphate(2−)]: CHEBI:59505; formula C6H9O6PS, charge -2; SMILES CSCCC(=O)C(O)=COP(=O)([O-])[O-]
Reaction SMILES (left to right): CSCCC(=O)C(=O)COP(=O)([O-])[O-]>>[H]C(OP(=O)([O-])[O-])=C(O)C(=O)CCSC
Status: approved, chemically balanced.
Gene Ontology function: GO:0043715 2,3-diketo-5-methylthiopentyl-1-phosphate enolase activity
Cross-references: MetaCyc R82-RXN; KEGG R07393
Comment: This reaction can occur spontaneously. RHEA:18769 part of RHEA:21700

Enzymes curated in Swiss-Prot (27 proteins, 27 organisms):
- Bacillus anthracis: mtnW, 2,3-diketo-5-methylthiopentyl-1-phosphate enolase (Q81MJ2; by sequence model)
- Bacillus anthracis (strain A0248): mtnW, 2,3-diketo-5-methylthiopentyl-1-phosphate enolase (C3P745; by sequence model)
- Bacillus anthracis (strain CDC 684 / NRRL 3495): mtnW, 2,3-diketo-5-methylthiopentyl-1-phosphate enolase (C3LIA6; by sequence model)
- Bacillus cereus (strain 03BB102): mtnW, 2,3-diketo-5-methylthiopentyl-1-phosphate enolase (C1EQR1; by sequence model)
- Bacillus cereus (strain AH187): mtnW, 2,3-diketo-5-methylthiopentyl-1-phosphate enolase (B7HN14; by sequence model)
- Bacillus cereus (strain AH820): mtnW, 2,3-diketo-5-methylthiopentyl-1-phosphate enolase (B7JL16; by sequence model)
- Bacillus cereus (strain ATCC 10987 / NRS 248): mtnW, 2,3-diketo-5-methylthiopentyl-1-phosphate enolase (Q731R2; by sequence model)
- Bacillus cereus (strain ATCC 14579 / DSM 31 / CCUG 7414 / JCM 2152 / NBRC 15305 / NCIMB 9373 / NCTC 2599 / NRRL B-3711): mtnW, 2,3-diketo-5-methylthiopentyl-1-phosphate enolase (Q819E8; by sequence model)
- Bacillus cereus (strain B4264): mtnW, 2,3-diketo-5-methylthiopentyl-1-phosphate enolase (B7H927; by sequence model)
- Bacillus cereus (strain G9842): mtnW, 2,3-diketo-5-methylthiopentyl-1-phosphate enolase (B7IWE8; by sequence model)
- Bacillus cereus (strain Q1): mtnW, 2,3-diketo-5-methylthiopentyl-1-phosphate enolase (B9IWP9; by sequence model)
- Bacillus cereus (strain ZK / E33L): mtnW, 2,3-diketo-5-methylthiopentyl-1-phosphate enolase (Q635P3; by sequence model)
- Bacillus cytotoxicus (strain DSM 22905 / CIP 110041 / 391-98 / NVH 391-98): mtnW, 2,3-diketo-5-methylthiopentyl-1-phosphate enolase (A7GS60; by sequence model)
- Bacillus licheniformis (strain ATCC 14580 / DSM 13 / JCM 2505 / CCUG 7422 / NBRC 12200 / NCIMB 9375 / NCTC 10341 / NRRL NRS-1264 / Gibson 46): mtnW, 2,3-diketo-5-methylthiopentyl-1-phosphate enolase (Q65KJ8; by sequence model)
- Bacillus mycoides (strain KBAB4) (Bacillus weihenstephanensis): mtnW, 2,3-diketo-5-methylthiopentyl-1-phosphate enolase (A9VFD9; by sequence model)
- Bacillus pumilus (strain SAFR-032): mtnW, 2,3-diketo-5-methylthiopentyl-1-phosphate enolase (A8FCG8; by sequence model)
- Bacillus subtilis (strain 168): mtnW, 2,3-diketo-5-methylthiopentyl-1-phosphate enolase (O31666)
- Bacillus thuringiensis (strain Al Hakam): mtnW, 2,3-diketo-5-methylthiopentyl-1-phosphate enolase (A0RI42; by sequence model)
- Bacillus thuringiensis subsp. konkukian (strain 97-27): mtnW, 2,3-diketo-5-methylthiopentyl-1-phosphate enolase (Q6HEC9; by sequence model)
- Bacillus velezensis (strain DSM 23117 / BGSC 10A6 / LMG 26770 / FZB42) (Bacillus amyloliquefaciens subsp. plantarum): mtnW, 2,3-diketo-5-methylthiopentyl-1-phosphate enolase (A7Z3X4; by sequence model)
- Exiguobacterium artemiae (strain DSM 17290 / CCUG 55495 / CIP 109462 / JCM 13490 / 255-15) (Exiguobacterium sibiricum): mtnW, 2,3-diketo-5-methylthiopentyl-1-phosphate enolase (B1YIY2; by sequence model)
- Geobacillus kaustophilus (strain HTA426): mtnW, 2,3-diketo-5-methylthiopentyl-1-phosphate enolase (Q5L1E2)
- Geobacillus sp. (strain WCH70): mtnW, 2,3-diketo-5-methylthiopentyl-1-phosphate enolase (C5D7U9; by sequence model)
- Geobacillus thermodenitrificans (strain NG80-2): mtnW, 2,3-diketo-5-methylthiopentyl-1-phosphate enolase (A4ILL5; by sequence model)
- Microcystis aeruginosa: mtnW, 2,3-diketo-5-methylthiopentyl-1-phosphate enolase (A8YER2)
- Microcystis aeruginosa (strain NIES-843 / IAM M-2473): mtnW, 2,3-diketo-5-methylthiopentyl-1-phosphate enolase (B0JTU1; by sequence model)
- Shouchella clausii (strain KSM-K16) (Alkalihalobacillus clausii): mtnW, Putative 2,3-diketo-5-methylthiopentyl-1-phosphate enolase (Q5WH45)

Literature: PMID:14551435, PMID:8227039
